Pathway: oxidative phosphorylation
Organism: Colobus polykomos (Western black-and-white colobus monkey)

Class: Energy metabolism

Member: Cytochrome c oxidase subunit 1, gene MT-CO1, UniProt O99041, EC 7.1.1.9
  4 Fe(II)-[cytochrome c] + O2 + 8 H(+)(in) => 4 Fe(III)-[cytochrome c] + 2 H2O + 4 H(+)(out) [RHEA:11436]
  Cofactors: heme, Cu cation
  Location: Mitochondrion inner membrane; Multi-pass membrane protein
  Function: Component of the cytochrome c oxidase, the last enzyme in the mitochondrial electron transport chain which drives oxidative phosphorylation. The respiratory chain contains 3 multisubunit complexes succinate dehydrogenase (complex II, CII), ubiquinol-cytochrome c oxidoreductase (cytochrome b-c1 complex, complex III, CIII) and cytochrome c oxidase (complex IV, CIV), that cooperate to transfer electrons derived from NADH and succinate to molecular oxygen, creating an electrochemical gradient over the inner membrane that drives transmembrane transport and the ATP synthase. Cytochrome c oxidase is the component of the respiratory chain that catalyzes the reduction of oxygen to water. Electrons originating from reduced cytochrome c in the intermembrane space (IMS) are transferred via the dinuclear copper A center (CU(A)) of subunit 2 and heme A of subunit 1 to the active site in subunit 1, a binuclear center (BNC) formed by heme A3 and copper B (CU(B)). The BNC reduces molecular oxygen to 2 water molecules using 4 electrons from cytochrome c in the IMS and 4 protons from the mitochondrial matrix.
  Evidence for the pathway: by similarity
